Caption: Upon stimulation, Gs coupled 5-HT7A receptors activate cAMP; Gi-coupled 5-HT1A receptors inhibit cAMP production, and the βγ subunits activate the MAPK pathway; Gq-coupled 5-HT2A receptors activate phospholipase C (PLC) to produce inositol trisphosphate (IP3) and diacylglycerol (DAG), which increases intracellular Ca2+ concentration.
Paper: Luciferase Reporter Gene Assay on Human 5-HT Receptor: Which Response Element Should Be Chosen?. Yiming Chen, et al. Sci Rep. 2015;5:8060. PMC4306921, F1
Pathway figure: Luciferase Reporter Gene Assay on Human 5-HT Receptor: Which Response Element Should Be Chosen?
